Diatrizoate
Homo sapiens, Comparative Toxicogenomics Database, MeSH D003973

Diatrizoate results in decreased phosphorylation of protein:
- AKT1, FOXO1, FOXO3 (PMID 25603236)

Diatrizoate affects the phosphorylation of protein:
- MAPK1, MAPK3 (PMID 25603236)
- FOXO3 (PMID 21036957)

Diatrizoate results in increased phosphorylation of protein:
- MAPK8, MAPK9, RELA (PMID 21036957)

Diatrizoate affects the expression of protein:
- CASP3 (PMID 21036957)

Diatrizoate results in increased secretion of protein:
- CXCL8 (PMID 21036957)

Diatrizoate results in decreased expression of protein:
- PIM1 (PMID 25603236)

Diatrizoate affects the expression of protein modified form:
- STAT3 (PMID 21036957)

Interactions in context:
- Plant Extracts inhibits the reaction [Diatrizoate results in decreased phosphorylation of AKT1 protein] (PMID 25603236)
- [Diatrizoate co-treated with Iodine] results in increased expression of BAX protein (PMID 17173243)
- [Diatrizoate co-treated with Iodine] results in increased expression of BCL2 protein (PMID 17173243)
- [Diatrizoate co-treated with Iodine] results in increased activity of CASP3 protein (PMID 17173243)
- Diatrizoate inhibits the reaction [F2 protein binds to SERPINC1 protein] (PMID 2020943)
- Plant Extracts inhibits the reaction [Diatrizoate results in decreased phosphorylation of FOXO1 protein] (PMID 25603236)
- Plant Extracts inhibits the reaction [Diatrizoate results in decreased phosphorylation of FOXO3A protein] (PMID 25603236)
- Plant Extracts affects the reaction [Diatrizoate affects the phosphorylation of MAPK1 protein] (PMID 25603236)
- Plant Extracts affects the reaction [Diatrizoate affects the phosphorylation of MAPK3 protein] (PMID 25603236)
- Plant Extracts inhibits the reaction [Diatrizoate results in decreased expression of PIM1 protein] (PMID 25603236)

Effects on cell and tissue processes:
- Diatrizoate results in increased apoptotic process, in Kidney Tubules, Epithelial Cells, Cell Line (PMID 17173243)
- Diatrizoate results in decreased cell population proliferation, in Kidney Tubules, Proximal, Cell Line, Transformed (PMID 25603236)
- Antimycin A inhibits the reaction [Diatrizoate results in increased histamine secretion mediated by immunoglobulin], in Basophils, Cells, Cultured (PMID 9534695)
- Antimycin A inhibits the reaction [Diatrizoate results in increased histamine secretion mediated by immunoglobulin], in Lung, Mast Cells, Cells, Cultured (PMID 9534695)
- Antimycin A inhibits the reaction [Diatrizoate results in increased histamine secretion mediated by immunoglobulin], in Skin, Mast Cells, Cells, Cultured (PMID 9534695)
- Deoxyglucose inhibits the reaction [Diatrizoate results in increased histamine secretion mediated by immunoglobulin], in Basophils, Cells, Cultured (PMID 9534695)
- Deoxyglucose inhibits the reaction [Diatrizoate results in increased histamine secretion mediated by immunoglobulin], in Lung, Mast Cells, Cells, Cultured (PMID 9534695)
- Deoxyglucose inhibits the reaction [Diatrizoate results in increased histamine secretion mediated by immunoglobulin], in Skin, Mast Cells, Cells, Cultured (PMID 9534695)
- Deuterium Oxide promotes the reaction [Diatrizoate results in increased histamine secretion mediated by immunoglobulin], in Basophils (PMID 2418089)
- Diatrizoate results in increased histamine secretion mediated by immunoglobulin, in Basophils (PMID 2418089)
- Diatrizoate results in increased histamine secretion mediated by immunoglobulin, in Basophils, Cells, Cultured (PMID 9534695)
- Diatrizoate results in increased histamine secretion mediated by immunoglobulin, in Lung, Mast Cells, Cells, Cultured (PMID 9534695)
- Diatrizoate results in increased histamine secretion mediated by immunoglobulin, in Skin, Mast Cells, Cells, Cultured (PMID 9534695)
- Glucose deficiency inhibits the reaction [Diatrizoate results in increased histamine secretion mediated by immunoglobulin], in Basophils, Cells, Cultured (PMID 9534695)
- Glucose deficiency inhibits the reaction [Diatrizoate results in increased histamine secretion mediated by immunoglobulin], in Lung, Mast Cells, Cells, Cultured (PMID 9534695)
- Glucose deficiency inhibits the reaction [Diatrizoate results in increased histamine secretion mediated by immunoglobulin], in Skin, Mast Cells, Cells, Cultured (PMID 9534695)
